MNXR194229: reaction in the MetaNetX namespace

Reaction: (5Z,8Z,11Z,14Z)-eicosatetraenoate (MNXM1107770) + taurine (MNXM282) = N-(5Z,8Z,11Z,14Z)-eicosatetraenoyl-taurine (MNXM63650) + H2O (WATER)
Mass and charge balanced.
Compounds:
- (5Z,8Z,11Z,14Z)-eicosatetraenoate (MNXM1107770; chebi:32395), C20H31O2, charge -1, SMILES CCCCC/C=C\C/C=C\C/C=C\C/C=C\CCCC(=O)[O-]
- taurine (MNXM282; chebi:507393), C2H7NO3S, charge 0, SMILES [NH3+]CCS(=O)(=O)[O-]
- N-(5Z,8Z,11Z,14Z)-eicosatetraenoyl-taurine (MNXM63650; chebi:132060), C22H36NO4S, charge -1, SMILES CCCCC/C=C\C/C=C\C/C=C\C/C=C\CCCC(=O)NCCS(=O)(=O)[O-]
- H2O (WATER; mnx:WATER), H2O, charge 0, SMILES [H]O[H]

The same reaction in each source database:
- Rhea 64220: N-(5Z,8Z,11Z,14Z)-eicosatetraenoyl-taurine + H2O = taurine + (5Z,8Z,11Z,14Z)-eicosatetraenoate
